EC 1.14.13.39: nitric-oxide synthase (NADPH) (BRENDA) (part 13 of 15)
Reaction: 2 L-arginine + 2 NADPH + 2 H+ + 2 O2 = 2 Nomega-hydroxy-L-arginine + 2 NADP+ + 2 H2O

Subunits:
- 130000-133000, isoforms II and III, amino acid sequence determination; Mus musculus, Homo sapiens, Rattus norvegicus, Bos taurus [Foerstermann 1994]
- D-arginine inhibits reconstitution of dimer from subunits; Mus musculus [Baek 1993]
- bimodal enzyme, comprising of an N-terminal oxygenase domain that binds protoporphyrin IX /heme, 6R-tetrahydrobiopterin, and L-arginine, and a C-terminal reductase domain that binds FMN, FAD, and NADPH, the two domains are linked together by a calmodulin binding sequence; Bacillus anthracis [Midha 2005]
- dimer formation, each subunit consists of: 1 oxygenase domain containing heme, tetrahydrobiopterin, substrate binding site and 1 reductase domain containing FAD, FMN, calmodulin, NADPH binding site; Mus musculus [Siddhanta 1996, Ghosh 1995, Abu-Soud 1995]
- dimeric structure is required for enzyme activity, interaction between subunits via oxygenase domains; Mus musculus [Siddhanta 1996, Ghosh 1995]
- dissociation of dimer into subunits at pH 6.8; Mus musculus [Baek 1993]
- gel filtration: native protein is a dimer, especially in presence of tetrahydrobiopterin and L-arginine, but dissociates at low temperature to monomers during gel electrophoresis; Homo sapiens [Leber 1999]
- iNOS domain structure, overview; Bos taurus [Widdison 2007]
- nNOS reductase structure homology modeling, overview; Rattus norvegicus [Tiso 2007]
- significant amino acid sequence homology to NADPH-cytochrome P-450-type hemoprotein; Mus musculus, Rattus norvegicus [White 1992]
- subunit composition of dimeric enzyme; Mus musculus [Baek 1993]
- the splicing variant nNOSaalpha contains a specific beta-finger motif involved in PDZ domain scaffolding; Rattus norvegicus [Langnaese 2007]
- x * 120000 + x * 115000, SDS-PAGE; Nicotiana tabacum [Chandok 2003]
- x * 134000; Triatoma infestans [Settembrini 2007]
- x * 135000, SDS-PAGE; Homo sapiens [Xia 1998]
- x * 15000, SDS-PAGE; Homo sapiens [Rosa 2008]
- x * 152000, SDS-PAGE, Western Blot; Bos taurus [Wolff 1992]
- x * 152000, SDS-PAGE, plus a proteolytic artefact of 121000; Drosophila melanogaster [Sengupta 2003]
- x * 160000, SDS-PAGE; Sus scrofa, Aplysia californica [Mayer 1990, Bodnarova 2005]
- x * 160000, isoform I, amino acid sequence determination; Homo sapiens, Rattus norvegicus [Foerstermann 1994]
- x * 35000, recombinant GST-tagged truncated enzyme, SDS-PAGE; Mus musculus [Langnaese 2007]
- x * 43000, recombinant His6-tagged enzyme, SDS-PAGE; Bacillus anthracis [Midha 2005]
- dimer; Rattus norvegicus, Homo sapiens, Mammalia [Ohshima 1992, Ghosh 2006, Wu 2009]
- dimer (2 * 130000, SDS-PAGE); Mus musculus [Stuehr 1991a, Hevel 1991, Siddhanta 1996, Baek 1993, Abu-Soud 1995]
- dimer (2 * 130000-150000, SDS-PAGE); Bos taurus [Presta 1997]
- dimer (2 * 131000-133000, recombinant, SDS-PAGE); Homo sapiens [Leber 1999]
- dimer (2 * 150000, SDS-PAGE); Rattus norvegicus [Yui 1991a]
- dimer (2 * 150000, SDS-PAGE, gel filtration at high salt concentration); Bos taurus [Ohshima 1992]
- dimer (2 * 160000, SDS-PAGE); Homo sapiens, Bos taurus [Schmidt 1991, Nam 1998]
- dimer (2 * 56000, oxygenase subunit domain, SDS-PAGE); Mus musculus [Ghosh 1995]
- dimer (2 * 69000, iNOS, SDS-PAGE); Mus musculus [Ghosh 2006]
- dimer (2 * 75000, nNOS, SDS-PAGE); Rattus norvegicus [Ghosh 2006]
- dimer (2 * 89000, nNOS, SDS-PAGE, bands of 47 kDa and 29 kDa also occur); Oreochromis mossambicus x niloticus [Wang 2007a]
- dimer (all three NOS isoforms are composed of an N-terminal catalytic oxygenase module (NOSox) and a C-terminal-electron-supplying reductase module (NOSred), and NOSox and NOSred are linked by a Ca2+/calmodulin binding region. NOSox contains a heme-binding site, a tetrahydrobiopterin-binding site and an arginine-binding site. NOSred contains an flavin mononucleotide-binding site, an flavin adenine dinucleotide-binding site and an NADPH-binding site. Only dimerized NOS has catalytic activity); Mus musculus [Yan 2020]
- dimer (subunit disassembly and unfolding of the protein following a pH jump from 7.5 to 2.8); Mus musculus [Wilson 2005]
- heterodimer (1 * 67000 + 1 * 64000, SDS-PAGE); Staphylococcus aureus [Hong 2003]
- homodimer; Homo sapiens [Guerby 2021]
- homodimer (the enzyme is a large homodimer with a reductase and an oxygenase domains that coordinate a multistep, interdomain electron transfer mechanism to oxidize L-arginine and generate nitric oxide); Rattus norvegicus [Yokom 2014]
- monomer (1 * 120000, iNOS, SDS-PAGE); Oreochromis mossambicus x niloticus [Wang 2007a]
- monomer (1 * 150000, SDS-PAGE); Rattus norvegicus, Bos taurus [Bredt 1990, Hiki 1992, Ohshima 1992, Yui 1991b]
- monomer (1 * 160000, SDS-PAGE); Homo sapiens [Klatt 1992a]
- monomer (1 * 19000, SDS-PAGE); Homo sapiens [Karmohapatra 2007]
- monomer (1 * 74000, reductase domain, SDS-PAGE); Mus musculus [Ghosh 1995]

Molecular weight:
- dissociates irreversibly into subunits in the absence of L-arginine, FAD and tetrahydrobiopterin; Mus musculus [Stuehr 1991a]
- 112000 Da (oxygenase subunit domain, gel filtration); Mus musculus [Ghosh 1995]
- 115000 Da (x * 120000 + x * 115000, SDS-PAGE); Nicotiana tabacum [Chandok 2003]
- 120000 Da (isozyme iNOS, gel filtration); Oreochromis mossambicus x niloticus [Wang 2007a]
- 120000 Da (x * 120000 + x * 115000, SDS-PAGE); Nicotiana tabacum [Chandok 2003]
- 130000 Da (2 * 130000, SDS-PAGE); Mus musculus [Stuehr 1991a, Hevel 1991, Siddhanta 1996, Baek 1993, Abu-Soud 1995]
- 134000 Da (x * 134000); Triatoma infestans [Settembrini 2007]
- 135000 Da (gel filtration); Staphylococcus aureus [Hong 2003]
- 135000 Da (x * 135000, SDS-PAGE); Homo sapiens [Xia 1998]
- 15000 Da (x * 15000, SDS-PAGE); Homo sapiens [Rosa 2008]
- 150000 Da (1 * 150000, SDS-PAGE); Rattus norvegicus, Bos taurus [Bredt 1990, Hiki 1992, Ohshima 1992]
- 150000 Da (2 * 150000, SDS-PAGE); Rattus norvegicus [Yui 1991a]
- 150000 Da (2 * 150000, SDS-PAGE, gel filtration at high salt concentration); Bos taurus [Ohshima 1992]
- 150000 Da (SDS-PAGE); Homo sapiens [Rosa 2008]
- 150000 Da (gel filtration); Rattus norvegicus [Yui 1991b]
- 152000 Da (x * 152000, SDS-PAGE, Western Blot); Bos taurus [Wolff 1992]
- 152000 Da (x * 152000, SDS-PAGE, plus a proteolytic artefact of 121000); Drosophila melanogaster [Sengupta 2003]
- 160000 Da (1 * 160000, SDS-PAGE); Homo sapiens [Klatt 1992a]
- 160000 Da (2 * 160000, SDS-PAGE); Homo sapiens, Bos taurus [Schmidt 1991, Nam 1998]
- 160000 Da (x * 160000, SDS-PAGE); Sus scrofa, Aplysia californica [Mayer 1990, Bodnarova 2005]
- 160000 Da (x * 160000, isoform I, amino acid sequence determination); Homo sapiens, Rattus norvegicus [Foerstermann 1994]
- 178000 Da (isozyme nNOS, gel filtration); Oreochromis mossambicus x niloticus [Wang 2007a]
- 19000 Da (gel filtration); Homo sapiens [Karmohapatra 2007]
- 200000 Da (above, gel filtration); Sus scrofa [Mayer 1990]
- 200000 Da (gel filtration); Rattus norvegicus [Bredt 1990]
- 250000 Da (gel filtration); Mus musculus [Stuehr 1991a]
- 260000 Da (gel filtration); Mus musculus [Hevel 1991]
- 300000 Da (gel filtration); Rattus norvegicus, Bos taurus [Ohshima 1992, Yui 1991a]
- 320000 Da (gel filtration); Bos taurus [Nam 1998]
- 35000 Da (x * 35000, recombinant GST-tagged truncated enzyme, SDS-PAGE); Mus musculus [Langnaese 2007]
- 43000 Da (x * 43000, recombinant His6-tagged enzyme, SDS-PAGE); Bacillus anthracis [Midha 2005]
- 55000 Da (oxygenase subunit domain, gel filtration); Mus musculus [Siddhanta 1996]
- 56000 Da (2 * 56000, oxygenase subunit domain, SDS-PAGE); Mus musculus [Ghosh 1995]
- 64000 Da (1 * 67000 + 1 * 64000, SDS-PAGE); Staphylococcus aureus [Hong 2003]
- 67000 Da (1 * 67000 + 1 * 64000, SDS-PAGE); Staphylococcus aureus [Hong 2003]
- 69000 Da (2 * 69000, iNOS, SDS-PAGE); Mus musculus [Ghosh 2006]
- 74000 Da (reductase subunit domain, gel filtration); Mus musculus [Ghosh 1995]
- 75000 Da (2 * 75000, nNOS, SDS-PAGE); Rattus norvegicus [Ghosh 2006]
- 89000 Da (2 * 89000, nNOS, SDS-PAGE, bands of 47 kDa and 29 kDa also occur); Oreochromis mossambicus x niloticus [Wang 2007a]

pH optimum:
- pI: 5.6; Rattus norvegicus [Yui 1991b]
- 5.5 (assay at); Bos taurus [Chen 2017]
- 7 (assay at); Homo sapiens, Triatoma infestans [Klatt 1992a, Settembrini 2007]
- 7-8; Rattus norvegicus [Yui 1991a, Yui 1991b]
- 7.2 (assay at); Rattus norvegicus [Knowles 1990a, Knowles 1990b, Di Natale 2022]
- 7.4; Bos taurus, Ovis aries, Bacillus subtilis subsp. subtilis [Nam 1998, Elyaderani 2012, Holden 2014]
- 7.4 (assay at); Rattus norvegicus, Homo sapiens, Mus musculus, Bos taurus, Leishmania amazonensis, Ganoderma applanatum, Cricetulus griseus [Bush 1992, Xia 1998, Reif 1995, Lacza 2001, Presta 1997, Calderon-Cortes 2006, Genestra 2006, Xia 2006, Acharya 2005, Saini 2006, Ishii 2006, Karmohapatra 2007, Gao 2007, Yan 2020, Chennoufi 2019, Seckler 2020]
- 7.4 (ligand interaction assay at); Mus musculus [Marechal 2007]
- 7.5; Felis catus [Cote 1996]
- 7.5 (assay at); Mus musculus, Rattus norvegicus [Hevel 1991, Wei 2008]
- 7.5-7.6 (assay at); Drosophila melanogaster [Ray 2007a]
- 7.6 (assay at); Rattus norvegicus, Mus musculus, Homo sapiens, Drosophila melanogaster, Staphylococcus aureus, Bacillus subtilis, Bos taurus [Mittal 1994, Ghosh 2006, Ray 2007b, Tiso 2007, Li 2007, Chartier 2007b, Wang 2007b, Ilagan 2008]
- 7.8 (assay at); Mus musculus [Baek 1993, Abu-Soud 1995]
- 8 (assay at); Homo sapiens [Werner-Felmayer 1993]

pH range:
- 6.6-8; Felis catus [Cote 1996]

Temperature optimum:
- 10 °C (anaerobic pre-steady-state cytochrome c reduction assay at); Drosophila melanogaster [Ray 2007b]
- 10 °C (assay at); Drosophila melanogaster [Ray 2007a]
- 10-25 °C (assay at); Bos taurus [Ilagan 2008]
- 22 °C (assay at room temperature); Rattus norvegicus, Mus musculus [Tiso 2007, Li 2007, Marechal 2007, Di Natale 2022, Seckler 2020]
- 23 °C (about, assay at); Homo sapiens [Xia 1998]
- 24 °C (assay at); Rattus norvegicus [Gao 2007]
- 25 °C (assay at); Mus musculus, Bos taurus, Leishmania amazonensis, Drosophila melanogaster, Staphylococcus aureus, Bacillus subtilis [Rusche 1998, Presta 1997, Genestra 2006, Ray 2007b, Chartier 2007b]
- 30 °C; Ovis aries [Elyaderani 2012]
- 30 °C (assay at); Rattus norvegicus [Calderon-Cortes 2006]
- 32 °C (assay at); Mus musculus [Lacza 2001]
- 35 °C; Bacillus subtilis subsp. subtilis [Holden 2014]
- 37 °C; Bos taurus [Nam 1998]
- 37 °C (assay at); Rattus norvegicus, Mus musculus, Homo sapiens, Sus scrofa, Bos taurus, Felis catus, Ovis aries, Ganoderma applanatum, Cricetulus griseus, Triatoma infestans, Bacillus subtilis [Knowles 1990a, Bredt 1990, Stuehr 1992, Pufahl 1992, Klatt 1992a, Hevel 1992, Schmidt 1992, Bush 1992, White 1992, Klatt 1992b, Xie 1992, Stuehr 1991a, Hiki 1992, Ohshima 1992, Hecker 1991, Schmidt 1991, Hevel 1991, Yui 1991a, Yui 1991b, Stuehr 1991b, Knowles 1990b, Mayer 1990, Kosuga 1990, Werner-Felmayer 1993, Baek 1993]
- 37 °C (assay at); further papers [Cote 1996, Mittal 1994, Garcia-Pascual 1996, Sheng 1996, Reif 1995, Gerber 1997, Abu-Soud 1995, Xia 2006, Acharya 2005, Ghosh 2006, Saini 2006, Ishii 2006, Karmohapatra 2007, Settembrini 2007, Wang 2007b, Chen 2017, Yan 2020, Chennoufi 2019]

pH stability:
- subunit disassembly and unfolding of the protein following a pH jump from 7.5 to 2.8, kinetic unfolding mechanism of the inducible enzymes' oxygenase domain, the initial step of the reaction is the disruption of the iNOSCOD dimer, to generate heme-bound monomeric species in various degrees of unfolding, which is accompanied by the loss of two tetrahydrobiopterin cofactors, subsequent heme loss generates monomeric apoproteins exhibiting various degrees of unfolding, modeling of the denaturation process, overview; Mus musculus [Wilson 2005]
- 7.4 (purified, t1/2: 3 h, 4°C); Rattus norvegicus [Yui 1991b, Kosuga 1990]
- 7.4 (purified, t1/2: 6 h, 4°C); Rattus norvegicus [Yui 1991a]

Thermal stability:
- 10-30 °C (stable for at least 15 min); Ovis aries [Elyaderani 2012]
- 37 °C (t1/2: about 6 h); Mus musculus [Stuehr 1991a]
- 37 °C (tetrahydrobiopterin-free enzyme is not stable, therefore reaction is performed at 25°C); Mus musculus [Rusche 1998]

Stability:
- (6R)-tetrahydro-L-biopterin stabilizes during purification at 4°C; Mus musculus [Hevel 1992]
- ammonium sulfate precipitation results in remarkable loss of tetrahydrobiopterin; Rattus norvegicus [Schmidt 1992]
- bovine serum albumin stabilizes; Rattus norvegicus [Bredt 1990]
- bovine serum albumin stabilizes during refolding; Mus musculus [Abu-Soud 1995]
- dithiothreitol stabilizes; Rattus norvegicus [Yui 1991a]
- freezing inactivates, 50% v/v glycerol protects; Mus musculus [Hevel 1991]
- glycerol stabilizes; Rattus norvegicus, Mus musculus, Sus scrofa [Bredt 1990, Hevel 1992, Hevel 1991, Mayer 1990]
- heat-, diethylether- and alkali-labile, slightly acid resistant cytosolic factor of MW above 100000 and of little charge at neutral pH stabilizes; Rattus norvegicus [Kosuga 1990]
- inducible isoform is unstable during purification in absence of L-arginine and tetrahydrobiopterin toward loss of the heme group and formation of low-spin species; Homo sapiens [Gerber 1997]
- Mg2+ does not stabilize; Mus musculus [Hevel 1991]
- mutants less stable than wild-type, precipitation during incubation at 15°C, partial stabilization with NaCl, stabilization by purification in presence of L-arginie and tetrahydrobiopterin; Rattus norvegicus [Wang 2005]
- mutants less stable than wild-type, precipitation during incubation at 15°C, partial stabilization with NaCl, stabilization by purification in presence of L-arginine and tetrahydrobiopterin; Mus musculus [Wang 2005]
- tetrahydrobiopterin stabilizes dimeric form; Bos taurus [Wever 1997]
- unstable during purification; Rattus norvegicus [Yui 1991b]
- very stable against trypsin, reductase domain is much more susceptible to urea than oxygenase domain; Drosophila melanogaster [Sengupta 2003]

References:
[Knowles 1990a] Knowles, R.G.; Merrett, M.; Salter, M.; Moncada, S. Differential induction of brain, lung and liver nitric oxide synthase by endotoxin in the rat (1990), Biochem. J., 270, 833-836.
[Bredt 1990] Bredt, D.S.; Snyder, S.H. Isolation of nitric oxide synthetase, a calmodulin-requiring enzyme (1990), Proc. Natl. Acad. Sci. USA, 87, 682-685.
[Stuehr 1992] Stuehr, D.J.; Ikeda-Saito, M. Spectral characterization of brain and macrophage nitric oxide synthases. Cytochrome P-450-like hemeproteins that contain a flavin semiquinone radical (1992), J. Biol. Chem., 267, 20547-20550.
[Pufahl 1992] Pufahl, R.A.; Nanjappan, P.G.; Woodard, R.W.; Marletta, M.A. Mechanistic probes of N-hydroxylation of L-arginine by the inducible nitric oxide synthase from murine macrophages (1992), Biochemistry, 31, 6822-6828.
[Klatt 1992a] Klatt, P.; Heinzel, B.; Mayer, B.; Ambach, E.; Werner-Felmayer, G.; Wachter, H.; Werner, E.R. Stimulation of human nitric oxide synthase by tetrahydrobiopterin and selective binding of the cofactor (1992), FEBS Lett., 305, 160-162.
[Hevel 1992] Hevel, J.M.; Marletta, M.A. Macrophage nitric oxide synthase: relationship between enzyme-bound tetrahydrobiopterin and synthase activity (1992), Biochemistry, 31, 7160-7165.
[Schmidt 1992] Schmidt, H.H.H.W.; Smith, R.M.; Nakane, M.; Murad, F. Ca2+/calmodulin-dependent NO synthase type I: a biopteroflavoprotein with Ca2+/calmodulin-independent diaphorase and reductase activities (1992), Biochemistry, 31, 3243-3249.
[Bush 1992] Bush, P.A.; Gonzalez, N.E.; Griscavage, J.M.; Ignarro, L.J. Nitric oxide synthase from cerebellum catalyzes the formation of equimolar quantities of nitric oxide and citrulline from L-arginine (1992), Biochem. Biophys. Res. Commun., 185, 960-966.
[White 1992] White, K.A.; Marletta, M.A. Nitric oxide synthase is a cytochrome P-450 type hemoprotein (1992), Biochemistry, 31, 6627-6631.
[Klatt 1992b] Klatt, P.; Heinzel, B.; John, M.; Kastner, M.; Böhme, E.; Mayer, B. Ca2+/calmodulin-dependent cytochrome c reductase activity of brain nitric oxide synthase (1992), J. Biol. Chem., 267, 11374-11378.
[Xie 1992] Xie, Q.W.; Hearn, J.C.; Calaycay, J.; Mumford, R.A.; Swiderek, K.M.; Lee, T.D.; Ding, A.; Troso, T.; Nathan, C. Cloning and characterization of inducible nitric oxide synthase from mouse macrophages (1992), Science, 256, 225-228.
[Stuehr 1991a] Stuehr, D.J.; Cho, H.J.; Kwon, N.S.; Weise, M.F.; Nathan, C.F. Purification and characterization of the cytokine-induced macrophage nitric oxide synthase: an FAD- and FMN-containing flavoprotein (1991), Proc. Natl. Acad. Sci. USA, 88, 7773-7777.
[Hiki 1992] Hiki, K.; Hattori, R.; Kawai, C.; Yui, Y. Purification of insoluble nitric oxide synthase from rat cerebellum (1992), J. Biochem., 111, 556-558.
[Ohshima 1992] Ohshima, H.; Oguchi, S.; Adachi, H.; Iida, S.; Suzuki, H.; Sugimura, T.; Esumi, H. Purification of nitric oxide synthase from bovine brain: immunological characterization and tissue distribution (1992), Biochem. Biophys. Res. Commun., 183, 238-244.
[Hecker 1991] Hecker, M.; Walsh, D.T.; Vane, J.R. On the substrate specificity of nitric oxide synthase (1991), FEBS Lett., 294, 221-224.
[Schmidt 1991] Schmidt, H.H.H.W.; Murad, F. Purification and characterization of a human NO synthase (1991), Biochem. Biophys. Res. Commun., 181, 1372-1377.
[Hevel 1991] Hevel, J.M.; White, K.A.; Marletta, M.A. Purification of the inducible murine macrophage nitric oxide synthase. Identification as a flavoprotein (1991), J. Biol. Chem., 266, 22789-22791.
[Yui 1991a] Yui, Y.; Hattori, R.; Kosuga, K.; Eizawa, H.;Hiki, K.; Kawai, C. Purification of nitric oxide synthase from rat macrophages (1991), J. Biol. Chem., 266, 12544-12547.
[Yui 1991b] Yui, Y.; Hattori, R.; Kosuga, K.; Eizawa, H.;Hiki, K.; Ohkawa, S.; Ohnishi, K.; Terao, S.; Kawai, C. Calmodulin-independent nitric oxide synthase from rat polymorphonuclear neutrophils (1991), J. Biol. Chem., 266, 3369-3371.
[Stuehr 1991b] Stuehr, D.J.; Fasehun, O.A.; Kwon, N.S.; Gross, S.S.; Gonzalez, J.A.; Levi, R.; Nathan, C.F. Inhibition of macrophage and endothelial cell nitric oxide synthase by diphenyleneiodonium and its analogs (1991), FASEB J., 5, 98-103.
[Knowles 1990b] Knowles, R.G.; Palacios, M.; Palmer, R.M.J.; Moncada, S. Kinetic characteristics of nitric oxide synthase from rat brain (1990), Biochem. J., 269, 207-210.
[Mayer 1990] Mayer, B.; John, M.; Böhme, E. Purification of a Ca2+/calmodulin-dependent nitric oxide synthase from porcine cerebellum. Cofactor-role of tetrahydrobiopterin (1990), FEBS Lett., 277, 215-219.
[Kosuga 1990] Kosuga, K.; Yui, Y.; Hattori, R.; Eizawa, H.;Hiki, K.; Kawai, C. Stabilizing factor(s) of nitric oxide (NO) synthetase (1990), Biochem. Biophys. Res. Commun., 172, 705-708.
[Wolff 1992] Wolff, D.J.; Datto, G.A. Identification and characterization of a calmodulin-dependent nitric oxide synthase from GH3 pituitary cells (1992), Biochem. J., 285, 201-206.
[Werner-Felmayer 1993] Werner-Felmayer, G.; Werner, E.R.; Fuchs, D.; Hausen, A.; Mayer, B.; Reibnegger, G.; Weiss, G.; Wachter, H. Calcium/calmodulin-dependent nitric oxide synthase activity in the human cervix carcinoma cell line ME-180 (1993), Biochem. J., 289, 357-361.
[Leber 1999] Leber, A.; Hemmens, B.; Klosch, B.; Goessler, W.; Raber, G.; Mayer, B.; Schmidt, K. Characterization of recombinant human endothelial nitric-oxide synthase purified from the yeast Pichia pastoris (1999), J. Biol. Chem., 274, 37658-37664.
[Xia 1998] Xia, Y.; Tsai, A.L.; Berka, V.; Zweier, J.L. Superoxide generation from endothelial nitric-oxide synthase. A Ca2+/calmodulin-dependent and tetrahydrobiopterin regulatory process (1998), J. Biol. Chem., 273, 25804-25808.
[Siddhanta 1996] Siddhanta, U.; Wu, C.; Abu-Soud, H.M.; Zhang, J.; Ghosh, D.K.; Stuehr, D.J. Heme iron reduction and catalysis by a nitric oxide synthase heterodimer containing one reductase and two oxygenase domains (1996), J. Biol. Chem., 271, 7309-7312.
[Rusche 1998] Rusche, K.M.; Spiering, M.M.; Marletta, M.A. Reactions catalyzed by tetrahydrobiopterin-free nitric oxide synthase (1998), Biochemistry, 37, 15503-15512.
[Baek 1993] Baek, K.J.; Thiel, B.A.; Lucas, S.; Stuehr, D.J. Macrophage nitric oxide synthase subunits. Purification, characterization, and role of prosthetic groups and substrate in regulating their association into a dimeric enzyme (1993), J. Biol. Chem., 268, 21120-21129.
[Cote 1996] Cote, J.F.; Roberge, A.G. Nitric oxide synthase in cat brain: cofactors - enzyme-substrate interaction (1996), Free Radic. Biol. Med., 21, 109-115.
[Ghosh 1995] Ghosh, D.K.; Stuehr, D.J. Macrophage NO synthase: characterization of isolated oxygenase and reductase domains reveals a head-to-head subunit interaction (1995), Biochemistry, 34, 801-807.
[Foerstermann 1994] Foerstermann, U.; Closs, E.I.; Pollock, J.S.; Nakane, M.; Schwarz, P.; Gath, I.; Kleinert, H. Nitric oxide synthase isoenzymes. Characterization, purification, molecular cloning, and functions (1994), Hypertension, 23, 1121-1131.
[Nam 1998] Nam, S.W.; Seo, D.W.; Sung, D.S.; Han, J.W.; Hong, S.Y.; Lee, H.W. Nitric oxide synthase from bovine pancreas: purification and characterization (1998), Arch. Pharm. Res., 21, 128-134.
[Mittal 1994] Mittal, C.K.; Jadhav, A.L. Calcium-dependent inhibition of constitutive nitric oxide synthase (1994), Biochem. Biophys. Res. Commun., 203, 8-15.
[Wever 1997] Wever, R.M.F.; Van Dam, T.; Van Rijn, H.J.M.; De Groot, F.; Rabelink, T.J. Tetrahydrobiopterin regulates superoxide and nitric oxide generation by recombinant endothelial nitric oxide synthase (1997), Biochem. Biophys. Res. Commun., 237, 340-344.
[Garcia-Pascual 1996] Garcia-Pascual, A.; Costa, G.; Labadia, A.; Persson, K.; Triguero, D. Characterization of nitric oxide synthase activity in sheep urinary tract: functional implications (1996), Br. J. Pharmacol., 118, 905-914.
[Sheng 1996] Sheng, H.; Ignarro, L.J. Biochemical and immunohistochemical characterization of nitric oxide synthase in the rat retina (1996), Pharm. Res., 33, 29-34.
[Reif 1995] Reif, D.W.; McCreedy, S.A. N-Nitro-L-arginine and N-monomethyl-L-arginine exhibit a different pattern of inactivation toward the three nitric oxide synthases (1995), Arch. Biochem. Biophys., 320, 170-176.
[Gerber 1997] Gerber, N.C.; Nishida, C.R.; de Montellano, P.R.O. Characterization of human liver inducible nitric oxide synthase expressed in Escherichia coli (1997), Arch. Biochem. Biophys., 343, 249-253.
[Abu-Soud 1995] Abu-Soud, H.M.; Loftus, M.; Stuehr, D.J. Subunit dissociation and unfolding of macrophage NO synthase: relationship between enzyme structure, prosthetic group binding, and catalytic function (1995), Biochemistry, 34, 11167-11175.
[Lacza 2001] Lacza, Z.; Puskar, M.; Figueroa, J.P.; Zhang, J.; Rajapakse, N.; Busija, D.W. Mitochondrial nitric oxide synthase is constitutively active and is functionally upregulated in hypoxia (2001), Free Radic. Biol. Med., 31, 1609-1615.
[Presta 1997] Presta, A.; Liu, J.; Sessa, W.C.; Stuehr, D.J. Substrate binding and calmodulin binding to endothelial nitric oxide synthase coregulate its enzymic activity (1997), Nitric Oxide, 1, 74-87.
[Sengupta 2003] Sengupta, R.; Sahoo, R.; Mukherjee, S.; Regulski, M.; Tully, T.; Stuehr, D.J.; Ghosh, S. Characterization of Drosophila nitric oxide synthase: a biochemical study (2003), Biochem. Biophys. Res. Commun., 306, 590-597.
[Wang 2005] Wang, Z.Q.; Wei, C.C.; Santolini, J.; Panda, K.; Wang, Q.; Stuehr, D.J. A tryptophan that modulates tetrahydrobiopterin-dependent electron transfer in nitric oxide synthase regulates enzyme catalysis by additional mechanisms (2005), Biochemistry, 44, 4676-4690.
[Chandok 2003] Chandok, M.R.; Ytterberg, A.J.; van Wijk, K.J.; Klessig, D.F. The pathogen-inducible nitric oxide synthase (iNOS) in plants is a variant of the P protein of the glycine decarboxylase complex (2003), Cell, 113, 469-482.
[Hong 2003] Hong, I.S.; Kim, Y.K.; Choi, W.S.; Seo, D.W.; Yoon, J.W.; Han, J.W.; Lee, H.Y.; Lee, H.W. Purification and characterization of nitric oxide synthase from Staphylococcus aureus (2003), FEMS Microbiol. Lett., 222, 177-182.
[Bodnarova 2005] Bodnarova, M.; Martasek, P.; Moroz, L.L. Calcium/calmodulin-dependent nitric oxide synthase activity in the CNS of Aplysia californica: biochemical characterization and link to cGMP pathways (2005), J. Inorg. Biochem., 99, 922-928.
[Calderon-Cortes 2006] Calderon-Cortes, E.; Clemente-Guerrero, M.; Sierra-Campos, E.; Cortes-Rojo, C.; Gaona-Zamudio, F.J.; Villalobos-Molina, R.; Saavedra-Molina, A. Functional characterization of brain mitochondrial nitric oxide synthase during hypertension and aging (2006), Amino Acids, 30, 73-80.
[Genestra 2006] Genestra, M.; Guedes-Silva, D.; Souza, W.J.; Cysne-Finkelstein, L.; Soares-Bezerra, R.J.; Monteiro, F.P.; Leon, L.L. Nitric oxide synthase (NOS) characterization in Leishmania amazonensis axenic amastigotes (2006), Arch. Med. Res., 37, 328-333.
[Midha 2005] Midha, S.; Mishra, R.; Aziz, M.A.; Sharma, M.; Mishra, A.; Khandelwal, P.; Bhatnagar, R. Cloning, expression, and characterization of recombinant nitric oxide synthase-like protein from Bacillus anthracis (2005), Biochem. Biophys. Res. Commun., 336, 346-356.
[Wilson 2005] Wilson, D.J.; Rafferty, S.P.; Konermann, L. Kinetic unfolding mechanism of the inducible nitric oxide synthase oxygenase domain determined by time-resolved electrospray mass spectrometry (2005), Biochemistry, 44, 2276-2283.
[Xia 2006] Xia, Y.; Berlowitz, C.O.; Zweier, J.L. PIN inhibits nitric oxide and superoxide production from purified neuronal nitric oxide synthase (2006), Biochim. Biophys. Acta, 1760, 1445-1449.
[Acharya 2005] Acharya, K.; Yonzone, P.; Rai, M.; Rupa, A. Antioxidant and nitric oxide synthase activation properties of Ganoderma applanatum (2005), Indian J. Exp. Biol., 43, 926-929.
[Ghosh 2006] Ghosh, D.K.; Holliday, M.A.; Thomas, C.; Weinberg, J.B.; Smith, S.M.; Salerno, J.C. Nitric-oxide synthase output state. Design and properties of nitric-oxide synthase oxygenase/FMN domain constructs (2006), J. Biol. Chem., 281, 14173-14183.
[Saini 2006] Saini, R.; Patel, S.; Saluja, R.; Sahasrabuddhe, A.A.; Singh, M.P.; Habib, S.; Bajpai, V.K.; Dikshit, M. Nitric oxide synthase localization in the rat neutrophils: immunocytochemical, molecular, and biochemical studies (2006), J. Leukoc. Biol., 79, 519-528.
[Ishii 2006] Ishii, H.; Shibuya, K.; Ohta, Y.; Mukai, H.; Uchino, S.; Takata, N.; Rose, J.A.; Kawato, S. Enhancement of nitric oxide production by association of nitric oxide synthase with N-methyl-D-aspartate receptors via postsynaptic density 95 in genetically engineered Chinese hamster ovary cells: real-time fluorescence imaging using nitric oxide sensiti (2006), J. Neurochem., 96, 1531-1539.
[Karmohapatra 2007] Karmohapatra, S.K.; Chakraborty, K.; Kahn, N.N.; Sinha, A.K. The role of nitric oxide in aspirin induced thrombolysis in vitro and the purification of aspirin activated nitric oxide synthase from human blood platelets (2007), Am. J. Hematol., 82, 986-995.
[Ray 2007a] Ray, S.S.; Tejero, J.; Wang, Z.Q.; Dutta, T.; Bhattacharjee, A.; Regulski, M.; Tully, T.; Ghosh, S.; Stuehr, D.J. Oxygenase domain of Drosophila melanogaster nitric oxide synthase: unique kinetic parameters enable a more efficient NO release (2007), Biochemistry, 46, 11857-11864.
[Ray 2007b] Ray, S.S.; Sengupta, R.; Tiso, M.; Haque, M.M.; Sahoo, R.; Konas, D.W.; Aulak, K.; Regulski, M.; Tully, T.; Stuehr, D.J.; Ghosh, S. Reductase domain of Drosophila melanogaster nitric-oxide synthase: redox transformations, regulation, and similarity to mammalian homologues (2007), Biochemistry, 46, 11865-11873.
[Tiso 2007] Tiso, M.; Tejero, J.; Panda, K.; Aulak, K.S.; Stuehr, D.J. Versatile regulation of neuronal nitric oxide synthase by specific regions of its C-terminal tail (2007), Biochemistry, 46, 14418-14428.
[Settembrini 2007] Settembrini, B.P.; Coronel, M.F.; Nowicki, S.; Nighorn, A.J.; Villar, M.J. Distribution and characterization of nitric oxide synthase in the nervous system of Triatoma infestans (Insecta: Heteroptera) (2007), Cell Tissue Res., 328, 421-430.
[Langnaese 2007] Langnaese, K.; Richter, K.; Smalla, K.H.; Krauss, M.; Thomas, U.; Wolf, G.; Laube, G. Splice-isoform specific immunolocalization of neuronal nitric oxide synthase in mouse and rat brain reveals that the PDZ-complex-building nNOSalpha beta-finger is largely exposed to antibodies (2007), Dev. Neurobiol., 67, 422-437.
[Li 2007] Li, D.; Kabir, M.; Stuehr, D.J.; Rousseau, D.L.; Yeh, S.R. Substrate- and isoform-specific dioxygen complexes of nitric oxide synthase (2007), J. Am. Chem. Soc., 129, 6943-6951.
[Wang 2007a] Wang, W.S.; Hung, S.W.; Lin, Y.H.; Tu, C.Y.; Wong, M.L.; Chiou, S.H.; Shieh, M.T. Purification and localization of nitric oxide synthases from hybrid tilapia (Nile tilapia x Mozambique tilapia) (2007), J. Aquat. Anim. Health, 19, 168-178.
[Marechal 2007] Marechal, A.; Mattioli, T.A.; Stuehr, D.J.; Santolini, J. Activation of peroxynitrite by inducible nitric-oxide synthase: a direct source of nitrative stress (2007), J. Biol. Chem., 282, 14101-14112.
[Chartier 2007b] Chartier, F.J.; Couture, M. Substrate-specific interactions with the heme-bound oxygen molecule of nitric-oxide synthase (2007), J. Biol. Chem., 282, 20877-20886.
[Wang 2007b] Wang, Z.; Lawson, R.J.; Buddha, M.R.; Wei, C.; Crane, B.R.; Munro, A.W.; Stuehr, D.J. Bacterial flavodoxins support nitric oxide production by Bacillus subtilis nitric-oxide synthase (2007), J. Biol. Chem., 282, 2196-2202.
[Gao 2007] Gao, Y.T.; Roman, L.J.; Martasek, P.; Panda, S.P.; Ishimura, Y.; Masters, B.S. Oxygen metabolism by endothelial nitric-oxide synthase (2007), J. Biol. Chem., 282, 28557-28565.
[Wei 2008] Wei, C.C.; Wang, Z.Q.; Tejero, J.; Yang, Y.P.; Hemann, C.; Hille, R.; Stuehr, D.J. Catalytic reduction of a tetrahydrobiopterin radical within nitric-oxide synthase (2008), J. Biol. Chem., 283, 11734-11742.
[Ilagan 2008] Ilagan, R.P.; Tiso, M.; Konas, D.W.; Hemann, C.; Durra, D.; Hille, R.; Stuehr, D.J. Differences in a conformational equilibrium distinguish catalysis by the endothelial and neuronal nitric-oxide synthase flavoproteins (2008), J. Biol. Chem., 283, 19603-19615.
[Widdison 2007] Widdison, S.; Ashley, G.R.; Howard, C.J.; Coffey, T.J. Characterisation of bovine inducible nitric oxide synthase (2007), Vet. Immunol. Immunopathol., 117, 302-309.
[Rosa 2008] Rosa, S.C.; Judas, F.; Lopes, M.C.; Mendes, A.F. Nitric oxide synthase isoforms and NF-kappaB activity in normal and osteoarthritic human chondrocytes: regulation by inducible nitric oxide (2008), Nitric Oxide, 19, 276-283.
[Wu 2009] Wu, G.; Bazer, F.W.; Davis, T.A.; Kim, S.W.; Li, P.; Marc Rhoads, J.; Carey Satterfield, M.; Smith, S.B.; Spencer, T.E.; Yin, Y. Arginine metabolism and nutrition in growth, health and disease (2009), Amino Acids, 37, 153-168.
[Elyaderani 2012] Elyaderani, M.; Askar, A.; Rostami, M.; Aberomand, M.; Kheirollah, A. In vitro kinetic study of purified nitric oxide synthase from sheep kidney (2012), Biochem. Cell. Arch., 12, 169-174.
[Yokom 2014] Yokom, A.L.; Morishima, Y.; Lau, M.; Su, M.; Glukhova, A.; Osawa, Y.; Southworth, D.R. Architecture of the nitric-oxide synthase holoenzyme reveals large conformational changes and a calmodulin-driven release of the FMN domain (2014), J. Biol. Chem., 289, 16855-16865 .
[Holden 2014] Holden, J.K.; Lim, N.; Poulos, T.L. Identification of redox partners and development of a novel chimeric bacterial nitric oxide synthase for structure activity analyses (2014), J. Biol. Chem., 289, 29437-29445 .
[Chen 2017] Chen, Y.; Jiang, B.; Zhuang, Y.; Peng, H.; Chen, W. Differential effects of heat shock protein 90 and serine 1179 phosphorylation on endothelial nitric oxide synthase activity and on its cofactors (2017), PLoS ONE, 12, e0179978 .
[Yan 2020] Yan, J.; Shang, F.F.; He, A.; Hu, S.; Luo, S.; Xia, Y. N-Glycosylation at Asn695 might suppress inducible nitric oxide synthase activity by disturbing electron transfer (2020), Acta Biochim. Biophys. Sin., 52, 1360-1372 .
[Chennoufi 2019] Chennoufi, R.; Cabrie, A.; Nguyen, N.H.; Bogliotti, N.; Simon, F.; Cinquin, B.; Tauc, P.; Boucher, J.L.; Slama-Schwok, A.; Xie, J.; Deprez, E. Light-induced formation of NO in endothelial cells by photoactivatable NADPH analogues targeting nitric-oxide synthase (2019), Biochim. Biophys. Acta, 1863, 1127-1137 .
[Di Natale 2022] Di Natale, M.R.; Hunne, B.; Liew, J.J.M.; Fothergill, L.J.; Stebbing, M.J.; Furness, J.B. Morphologies, dimensions and targets of gastric nitric oxide synthase neurons (2022), Cell Tissue Res., 388, 19-32 .
[Guerby 2021] Guerby, P.; Tasta, O.; Swiader, A.; Pont, F.; Bujold, E.; Parant, O.; Vayssiere, C.; Salvayre, R.; Negre-Salvayre, A. Role of oxidative stress in the dysfunction of the placental endothelial nitric oxide synthase in preeclampsia (2021), Redox Biol., 40, 101861 .
[Seckler 2020] Seckler, J.M.; Shen, J.; Lewis, T.H.J.; Abdulameer, M.A.; Zaman, K.; Palmer, L.A.; Bates, J.N.; Jenkins, M.W.; Lewis, S.J. NADPH diaphorase detects S-nitrosylated proteins in aldehyde-treated biological tissues (2020), Sci. Rep., 10, 21088 .